Hydrocarbons, Brominated
Homo sapiens, Comparative Toxicogenomics Database, MeSH D006842

Hydrocarbons, Brominated results in decreased expression of protein:
- BDNF (PMID 33333158)

Interactions in context:
- [Hydrocarbons, Fluorinated co-treated with Hydrocarbons, Brominated co-treated with Hydrocarbons, Chlorinated] results in decreased expression of AHR mRNA (PMID 33333158)
- Hydrocarbons, Brominated analog promotes the reaction [Dihydrotestosterone binds to and results in increased activity of AR protein] (PMID 20943248)
- [Hydrocarbons, Brominated co-treated with Hydrocarbons, Chlorinated] results in increased expression of BDNF protein (PMID 33333158)
- [Hydrocarbons, Fluorinated co-treated with Hydrocarbons, Brominated] affects the expression of BDNF protein (PMID 33333158)
- [Hydrocarbons, Fluorinated co-treated with Hydrocarbons, Brominated co-treated with Hydrocarbons, Chlorinated] results in increased expression of DLG4 protein (PMID 33333158)
- [Hydrocarbons, Fluorinated co-treated with Hydrocarbons, Brominated co-treated with Hydrocarbons, Chlorinated] results in increased expression of MKI67 protein (PMID 33333158)
- [Hydrocarbons, Fluorinated co-treated with Hydrocarbons, Brominated co-treated with Hydrocarbons, Chlorinated] results in increased expression of SYP protein (PMID 33333158)

Effects on cell and tissue processes:
- [Hydrocarbons, Brominated co-treated with Hydrocarbons, Chlorinated] results in increased cellular metabolic process, in Neural Stem Cells (PMID 33333158)
- Hydrocarbons, Brominated results in increased cellular metabolic process, in Neural Stem Cells (PMID 33333158)
- [Hydrocarbons, Fluorinated co-treated with Hydrocarbons, Brominated co-treated with Hydrocarbons, Chlorinated] results in increased cellular metabolic process, in Neural Stem Cells (PMID 33333158)
- [Hydrocarbons, Fluorinated co-treated with Hydrocarbons, Brominated] results in increased cellular metabolic process, in Neural Stem Cells (PMID 33333158)
- [Hydrocarbons, Fluorinated co-treated with Hydrocarbons, Brominated co-treated with Hydrocarbons, Chlorinated] results in increased neuron projection development, in Neural Stem Cells (PMID 33333158)
- [Hydrocarbons, Brominated co-treated with Hydrocarbons, Chlorinated] results in decreased synapse assembly, in Neural Stem Cells (PMID 33333158)
- [Hydrocarbons, Fluorinated co-treated with Hydrocarbons, Brominated] results in decreased synapse assembly, in Neural Stem Cells (PMID 33333158)
